# Eif4ebp1 (eukaryotic translation initiation factor 4E binding protein 1)

Organism: Mus musculus
Source: PhosphoSitePlus regulatory sites

Modified sites with a known effect (5):
- T36 phosphorylation: PPGDYSTtPGGTLFS | domain eIF_4EBP | function: molecular association, regulation | process: carcinogenesis, induced; apoptosis, inhibited; transcription, induced; translation, induced; signaling pathway regulation | protein binding: EIF4E (disrupted); EIF4E (induced) | note: mTOR signalling pathway | PMID 11875068; 17510058; 18851840; 19138937; 33567340; 34704268; 36012713; 37264081; 38182004
- T45 phosphorylation: GGTLFSTtPGGTRII | domain eIF_4EBP | function: molecular association, regulation | process: transcription, induced; translation, induced; signaling pathway regulation | protein binding: EIF4E (disrupted); EIF4E (induced) | note: mTOR signalling pathway | PMID 11875068; 17510058; 18851840; 19138937; 33567340; 34704268; 38182004
- S64 phosphorylation: FLMECRNsPVAKTPP | domain eIF_4EBP | process: transcription, induced; translation, induced | PMID 34664403; 34704268
- T69 phosphorylation: RNSPVAKtPPKDLPA | domain eIF_4EBP | process: transcription, induced; translation, induced; signaling pathway regulation | PMID 18851840; 34704268
- S82 phosphorylation: PAIPGVTsPTSDEPP | domain eIF_4EBP | function: phosphorylation | note: inhibits self phosphorylation at other sites | PMID 37145994

Protein type: Translation; Translation initiation
UniProt: Q60876
